MNXR178798: TRANS-RXNAVI-26433.ce.brachyexp.ERYTHRULOSE_ERYTHRULOSE

Reaction: L-erythrulose (MNXM59384) [side 1] = L-erythrulose (MNXM59384) [side 2]
Mass and charge balanced. Transport between compartments.
Compounds:
- L-erythrulose (MNXM59384; chebi:27913), C4H8O4, charge 0, SMILES O=C(CO)[C@@H](O)CO

The same reaction in each source database:
- ModelSEED rxn29467 (TRANS-RXNAVI-26433.ce.brachyexp.ERYTHRULOSE_ERYTHRULOSE): L-Erythrulose [outside] = L-Erythrulose [inside]
